A compound

Properties:
  Formula: C11H15NO
  Exact mass: 177.1154
  Mol weight: 177.24

Name of this compound: Valerianine
KEGG compound C09991

Cross-references:
  CAS: 30634-66-3
  PubChem: 12177
  ChEBI: 9922
  KNApSAcK: C00001986
  J-GLOBAL: J2.369.861G
